ABT-100
Homo sapiens, Comparative Toxicogenomics Database, MeSH C503142

ABT-100 results in decreased phosphorylation of protein:
- AKT1, CDKN1B, PIK3R1 (PMID 15930366)

ABT-100 results in decreased activity of protein:
- CDK2 (PMID 15930366)

ABT-100 results in increased expression of protein:
- CDKN1B (PMID 15930366)

ABT-100 results in decreased farnesylation of protein:
- HRAS (PMID 15930366)
